# orotate phosphoribosyltransferase (Orotate phosphoribosyltransferase, pyrE, UniProt P0A7E3)

Organism: Escherichia coli K-12
Cofactors: Magnesium
EC: 2.4.2.10
Copies in the complex: 2

## Reactions catalysed
Orotic acid + Phosphoribosyl pyrophosphate => Pyrophosphate + Orotidylic acid

## Reactions it takes part in
orotate phosphoribosyltransferase => orotate phosphoribosyltransferase

## Function
Involved in orotate phosphoribosyltransferase activity. Catalyzes the transfer of a ribosyl phosphate group from 5-phosphoribose 1-diphosphate to orotate, leading to the formation of orotidine monophosphate (OMP).